chondro-6-sulfatase
Rhea reaction RHEA:10536

Enzyme classification: EC 3.1.6.10, chondro-6-sulfatase
Equation: 4-deoxy-beta-D-gluc-4-enuronosyl-(1->3)-N-acetyl-D-galactosamine 6-sulfate + H2O = 4-deoxy-beta-D-gluc-4-enuronosyl-(1->3)-N-acetyl-D-galactosamine + sulfate + H(+)
Left side:
- 4-deoxy-beta-D-gluc-4-enuronosyl-(1->3)-N-acetyl-D-galactosamine 6-sulfate [2-acetamido-2-deoxy-3-O-(4-deoxy-α-L-threo-hex-4-enopyranosyluronate)-6-O-sulfonato-D-galactopyranose(2−)]: CHEBI:57878; formula C14H19NO14S, charge -2; SMILES CC(=O)N[C@H]1C(O)O[C@H](COS(=O)(=O)[O-])[C@H](O)[C@@H]1O[C@@H]1OC(C(=O)[O-])=C[C@H](O)[C@H]1O
- H2O [water]: CHEBI:15377; formula H2O, charge 0; SMILES O
Right side:
- 4-deoxy-beta-D-gluc-4-enuronosyl-(1->3)-N-acetyl-D-galactosamine [3-O-(4-deoxy-α-L-threo-hex-4-enopyranosyluronate)-D-galactosamine(1−)]: CHEBI:57850; formula C14H20NO11, charge -1; SMILES CC(=O)N[C@H]1C(O)O[C@H](CO)[C@H](O)[C@@H]1O[C@@H]1OC(C(=O)[O-])=C[C@H](O)[C@H]1O
- sulfate: CHEBI:16189; formula O4S, charge -2; SMILES O=S(=O)([O-])[O-]
- H(+) [hydron]: CHEBI:15378; formula H, charge 1; SMILES [H+]
Reaction SMILES (left to right): CC(=O)N[C@H]1C(O)O[C@H](COS(=O)(=O)[O-])[C@H](O)[C@@H]1O[C@@H]1OC(C(=O)[O-])=C[C@H](O)[C@H]1O.[H]O[H]>>CC(=O)N[C@H]1C(O)O[C@H](CO)[C@H](O)[C@@H]1O[C@@H]1OC(C(=O)[O-])=C[C@H](O)[C@H]1O.O=S(=O)([O-])[O-].[H+]
Status: approved, chemically balanced.
Gene Ontology function: GO:0033888 chondro-6-sulfatase activity
Cross-references: MetaCyc CHONDRO-6-SULFATASE-RXN; KEGG R03518

Literature: PMID:5647268
